Koduru2022 - Lactococcus lactis subsp. cremoris NZ9000 (BioModels MODEL2210190009): Alternate carbon metabolism
Organism: Lactococcus cremoris subsp. cremoris NZ9000
46 reactions and 47 genes.

reaction | equation | compartment | EC | gene rule | PMID
N acetylmannosamine 6 phoshpate epimerase | N Acetyl D mannosamine 6 phosphate → N Acetyl D glucosamine 6 phosphate | cytoplasm | 5.1.3.9 | COBRAProtein74 | -
N acetylglucosamine 6 phosphate deacetylase | N Acetyl D glucosamine 6 phosphate + H2O → Acetate + D Glucosamine 6 phosphate | cytoplasm | 3.5.1.25 | COBRAProtein54 | -
glucosamine 6 phosphate deaminase | D Glucosamine 6 phosphate + H2O → D Fructose 6 phosphate + Ammonium | cytoplasm | 3.5.99.6 | COBRAProtein242 | -
glutamine fructose 6 phosphate transaminase | D Fructose 6 phosphate + L_Glutamine → D Glucosamine 6 phosphate + L_Glutamate | cytoplasm | 2.6.1.16 | COBRAProtein258 | -
phosphoglucosamine mutase | D Glucosamine 1 phosphate ⇌ D Glucosamine 6 phosphate | cytoplasm | 5.4.2.10 | COBRAProtein421 | -
methionyl aminopeptidase | Gly glu L + H2O ⇌ L_Glutamate + Glycine | cytoplasm | 3.4.11.18 | COBRAProtein522 | -
methionyl aminopeptidase | Gly asp L + H2O ⇌ L_Aspartate + Glycine | cytoplasm | 3.4.11.18 | COBRAProtein522 | -
mannitol 1 phosphate 5 dehydrogenase | D Mannitol 1 phosphate + NAD+ ⇌ D Fructose 6 phosphate + H + Nicotinamide adenine dinucleotide reduced | cytoplasm | 1.1.1.17 | COBRAProtein351 | -
mannose 6 phosphate isomerase | D Mannose 6 phosphate ⇌ D Fructose 6 phosphate | cytoplasm | 5.3.1.8 | COBRAProtein361 | -
N-acetylmuramic acid 6-phosphate etherase | N-Acetylmuramic acid 6-phosphate + H2O ⇌ N Acetyl D glucosamine 6 phosphate + 2 H + D-Lactate | cytoplasm | 4.2.1.126 | COBRAProtein598 | -
chitinase intracellular | Chtn c + H2O → N Acetyl D glucosamine | cytoplasm | - | COBRAProtein133 | -
chitobiose N-acetylglucosaminohydrolase | chitobiose + H2O ⇌ 2 N Acetyl D glucosamine | cytoplasm | - | COBRAProtein582 | -
deoxyribose phosphate aldolase | 2 Deoxy D ribose 5 phosphate → Acetaldehyde + Glyceraldehyde 3 phosphate | cytoplasm | 4.1.2.4 | COBRAProtein203 | -
glucosamine 1 phosphate N acetyltransferase | Acetyl_CoA + D Glucosamine 1 phosphate → N Acetyl D glucosamine 1 phosphate + Coenzyme_A + H | cytoplasm | 2.3.1.157 | COBRAProtein236 | -
UDP N acetylglucosamine diphosphorylase | N Acetyl D glucosamine 1 phosphate + H + UTP → Diphosphate + UDP N acetyl D glucosamine | cytoplasm | 2.7.7.23 | COBRAProtein236 | -
D-galactose 1-epimerase | UDP N acetyl D glucosamine ⇌ UDP-N-acetyl-D-mannosamine | cytoplasm | 5.1.3.14 | COBRAProtein563 or COBRAProtein565 or COBRAProtein566 | -
glucuronate isomerase D glucuronate | D_Glucuronate ⇌ D_Fructuronate | cytoplasm | 5.3.1.12 | COBRAProtein303 | -
glucuronate isomerase D galacturonate | D_Galacturonate ⇌ D_Tagaturonate | cytoplasm | 5.3.1.12 | COBRAProtein303 | -
lactase | H2O + Lactose → D_Galactose + D-Glucose | cytoplasm | 3.2.1.23 | COBRAProtein340 | -
aldose 1 epimerase | D_Galactose ⇌ alpha-D galactose | cytoplasm | 5.1.3.3 | COBRAProtein247 | -
galactokinase | alpha-D galactose + ATP → ADP + alpha D Galactose 1 phosphate + H | cytoplasm | 2.7.1.6 | COBRAProtein246 | -
galactose 1 phosphate uridylyltransferase | alpha D Galactose 1 phosphate + H + UTP ⇌ Diphosphate + UDPgalactose | cytoplasm | 2.7.7.10 | COBRAProtein249 or COBRAProtein248 | -
UDPglucose 4 epimerase | UDPglucose ⇌ UDPgalactose | cytoplasm | 5.1.3.2 | COBRAProtein563 or COBRAProtein565 or COBRAProtein566 or COBRAProtein562 or COBRAProtein564 | -
UDPgalactopyranose mutase | UDPgalactose → UDP D galacto 1 4 furanose | cytoplasm | 5.4.99.9 | COBRAProtein567 | -
UDPglucose--hexose-1-phosphate uridylyltransferase | alpha D Galactose 1 phosphate + UDPglucose ⇌ D Glucose 1 phosphate + UDPgalactose | cytoplasm | 2.7.7.12 | COBRAProtein249 or COBRAProtein249 | -
UTP glucose 1 phosphate uridylyltransferase | D Glucose 1 phosphate + H + UTP ⇌ Diphosphate + UDPglucose | cytoplasm | 2.7.7.9 | COBRAProtein250 | -
xylose isomerase | D-Glucose ⇌ D_Fructose | cytoplasm | 5.3.1.5 | COBRAProtein578 | -
fructokinase | ATP + D_Fructose → ADP + D Fructose 6 phosphate + H | cytoplasm | 2.7.1.1 | COBRAProtein229 | -
maltose O acetyltransferase | Acetyl_CoA + Maltose → Acetyl_maltose + Coenzyme_A | cytoplasm | 2.3.1.79 | COBRAProtein356 or COBRAProtein357 | -
Phosphofructokinase | ATP + D Tagatose 6 phosphate → ADP + H + D Tagatose 1 6 biphosphate | cytoplasm | 2.7.1.11 | COBRAProtein214 | -
phosphopentomutase | alpha D Ribose 1 phosphate ⇌ alpha D Ribose 5 phosphate | cytoplasm | 5.4.2.7 | COBRAProtein465 | -
UDP N acetylenolpyruvoylglucosamine reductase | H + Nicotinamide adenine dinucleotide phosphate reduced + UDP N acetyl 3 O 1 carboxyvinyl D glucosamine → NADP+ + UDP N acetylmuramate | cytoplasm | 1.1.1.158 | COBRAProtein557 | -
alpha-xylosidase YicI | H2O + xyloside → D-Xylose | cytoplasm | 3.2.1.177 | COBRAProtein590 | -
xylose isomerase | D-Xylose ⇌ D-Xylulose | cytoplasm | 5.3.1.5 | COBRAProtein578 | -
alpha-L-arabinan arabinofuranohydrolase | arabinan complex (Mtb) + H2O → 2 L-Arabinose | cytoplasm | 3.2.1.55 | COBRAProtein591 | -
L Arabitol NADP 1 oxidoreductase | L-Arabinose + H + Nicotinamide adenine dinucleotide phosphate reduced ⇌ L Arabinitol + NADP+ | cytoplasm | 1.1.1.21 | COBRAProtein625 | -
L-iditol 2-dehydrogenase | L-Iditol + NAD+ ⇌ H + Nicotinamide adenine dinucleotide reduced + L-Sorbose | cytoplasm | 1.1.1.14 | COBRAProtein118 | -
D-sorbitol dehydrogenase | NAD+ + D-Sorbitol → D_Fructose + H + Nicotinamide adenine dinucleotide reduced | cytoplasm | 1.1.1.14 | COBRAProtein118 | -
L-sorbitol dehydrogenase (L-sorbose-producing) | NAD+ + L-Sorbitol → H + Nicotinamide adenine dinucleotide reduced + L-Sorbose | cytoplasm | 1.1.1.14 | COBRAProtein118 | -
chitinase, extracellular | Chtn c + 2 H2O → 3 N Acetyl D glucosamine | extracellular | 3.2.1.14 | COBRAProtein628 | -
XYLAGLUC | H2O + glucuronoxylan → 4-O-methyl-alpha-D-glucuronate + 14bdxyln | cytoplasm | - | COBRAProtein664 | -
AGLUCRDASE | H2O + p-nitrophenyl-A-D-glucuronide → H + D-glucopyranuronate + 4-nitrophenol | cytoplasm | - | COBRAProtein664 | -
EXOLIGXYLASE | H2O + B-D-xyl-14-B-D-xyl-14-B-D-xyl-14-B-D-xyl → 2 B-D-xyl-14-A-xyl | cytoplasm | - | COBRAProtein115 | -
alkaline phosphatase | Dihydroxyacetone_phosphate + H2O → Dihydroxyacetone + Phosphate | cytoplasm | 3.1.3, 3.1.3.1, 3.1.3.2 | COBRAProtein73 | -
Dihydroxyacetone phosphotransferase | Dihydroxyacetone + Phosphoenolpyruvate → Dihydroxyacetone_phosphate + Pyruvate | cytoplasm | 2.7.1.121 | COBRAProtein175 and COBRAProtein176 and COBRAProtein177 and COBRAProtein14 and COBRAProtein15 | -
Dihydroxyacetone kinase | ATP + Dihydroxyacetone → ADP + Dihydroxyacetone_phosphate + 2 H | cytoplasm | 2.7.1.29 | COBRAProtein641 | -